IL17A
Organism: Homo sapiens
Protein name: Interleukin-17A

Ligands in cell-cell communication lists:
- IL17RA (Interleukin-17 receptor A): listed by HPMR (via LIANA); most lists have ligand and receptor the other way round